Target: RAB11FIP1
Organism: Homo sapiens
Identifier: Q6WKZ4
Protein name: Rab11 family-interacting protein 1

Regulation collected from pathway and interaction resources:
- MARK2 (Serine/threonine-protein kinase MARK2) activates RAB11FIP1 [PhosphoSite, SIGNOR; PMID 28396819]
- AR (Androgen receptor) regulates transcription of RAB11FIP1 [HTRIdb; PMID 20610535]
- FOXP3 (Forkhead box protein P3) regulates transcription of RAB11FIP1 [HTRIdb; PMID 20554955]
- hsa-miR-122a;hsa-miR-122 targets the mRNA of RAB11FIP1 [miRTarBase; PMID 19296470]
- hsa-miR-129 targets the mRNA of RAB11FIP1 [miRTarBase; PMID 33637694]
- hsa-miR-93 targets the mRNA of RAB11FIP1 [miRTarBase; PMID 27279231]
- Phosphorylation at Ser234 by MARK2 [PhosphoSite, SIGNOR; PMID 28396819]
- Binding partners, no direction known: RAB11A [HINT, HPRD, IntAct, Lit-BM-17, SPIKE, Wang; PMID 11495908, 11786538, 15181150, 17353931, 26496610, 33961781, 35271311, 17145710]; RAB11B [HINT, Lit-BM-17, Wang; PMID 11495908, 33961781, 35271311, 26186194]; RAB14 [HINT, Lit-BM-17; PMID 19702578, 26032412]; RAB4A [HPRD, Lit-BM-17; PMID 11786538]

Intercellular roles and location: intracellular